# Zur regulon

Organism: Thermosynechococcus elongatus BP-1
Source: RegPrecise 3
Regulator type: Transcription factor
Regulation mode: repressor
Size: 4 genes in 3 operons
Method: comparative genomics reconstruction; positions are relative to the first gene's start codon

Regulated operons:
Operon ompZ
  Site: AGTAGAATGATAATCATTACAAT at -84 (score 6.2)
  ompZ (tlr1246): Predicted zink uptake outer membrane protein
Operon yciC
  Site: ATGAGAATGATTCTCTTTTTCTT at -36 (score 5.7)
  yciC (tlr2276): Putative zinc chaperone, COG0523 family
Operon znuA-znuB
  Site: ATGAGAATGATTATCATTCATCT at -31 (score 6.3)
  znuA (tlr2062): Zinc ABC transporter, substrate-binding protein
  znuB (tlr2063): Zinc ABC transporter, ATP-binding protein

Biological process: Zinc homeostasis
Effector: Zinc ion, (Zn2+)
Regulator family: FUR
Regulator locus tag: tlr0192
Regulog: Zur - Cyanobacteria
